CadR-PbrR regulon
Delftia acidovorans SPH-1, RegPrecise 3

Biological process: Lead resistance; Cadmium resistance
Effector: Lead ion, (Pb2+); Cadmium, ion (Cd2+)
Regulator family: MerR
Regulator locus tag: Daci_0478, Daci_2916
Regulog: CadR-PbrR - Comamonadaceae
Regulator type: Transcription factor
Regulation mode: activator
Size: 3 genes in 2 operons
Method: comparative genomics reconstruction; positions are relative to the first gene's start codon

Regulated operons:
Operon cadA-lspA
  Site: ACCTTGGAGCTACTCCAAGGT at -274 (score 5.7)
  cadA (Daci_0479): Lead, cadmium, zinc and mercury transporting ATPase (EC 3.6.3.3)
  lspA (Daci_0480): Lipoprotein signal peptidase (EC 3.4.23.36)
Operon cadA
  Site: ACCTTGAAGTGACTTCACCGT at -34 (score 4.9)
  cadA (Daci_2915): Lead, cadmium, zinc and mercury transporting ATPase (EC 3.6.3.3)
